Relations of Homo sapiens USH2A in Comparative Toxicogenomics Database, through Pathway Commons
Pathway Commons computed the links between genes from records about chemicals. Many just mean that two genes share a chemical or a treatment in the cited papers.

USH2A has its expression controlled by TP53 [PMID 15016801].
USH2A is affected by 5-azacytidine [PMID 20823114]; 5-fluorouracil; Aflatoxin B2 alpha [PMID 30157460]; CGP 52608 [PMID 28238834]; O-methyleugenol [PMID 32234424]; aflatoxin B1 [PMID 27153756]; benzo[a]pyrene [PMID 27901495, 30157460, 32234424]; benzo[e]pyrene [PMID 30157460]; doxorubicin [PMID 29803840]; methapyrilene [PMID 30157460].
USH2A is in a complex with RORA.